CDC5 (SGD:S000004603)
GO-CAM causal activity model. Organism: Saccharomyces cerevisiae S288C.

Annotated activities:
- CDC5 has ; part of G2/M transition of mitotic cell cycle [PMID 27325700]
- CDC5 has centromeric DNA binding; happens during mitotic M phase; happens during mitotic S phase [PMID 27226485]
- CDC5 acts in positive regulation of mitotic spindle pole body separation [PMID 18500339]
- CDC5 acts in regulation of protein localization to mitotic spindle pole body (input CDC15) [PMID 21937712]
- CDC5 acts in positive regulation of protein localization to cell division site involved in mitotic actomyosin contractile ring assembly (occurs in cellular bud neck; happens during mitotic anaphase; input TUS1) [PMID 16763112]
- CDC5 acts in resolution of meiotic recombination intermediates [PMID 12717442]
- CDC5 acts in modification-dependent protein catabolic process (happens during meiotic prophase I; input SWE1) [PMID 41927924]
- CDC5 acts in positive regulation of protein localization to nucleus (transports or maintains localisation of MIH1) [PMID 41927924]
- CDC5 acts in DNA conformation change (happens during mitotic cell cycle phase) [PMID 41533572]
- CDC5 acts in synaptonemal complex disassembly [PMID 18832066]
- CDC5 acts in meiotic spindle assembly [PMID 20237423, PMID 24386320]
- CDC5 acts in positive regulation of Rho protein signal transduction (occurs in cellular bud neck; happens during mitotic telophase; input RHO1) [PMID 16763112]
- CDC5 acts in regulation of nucleus organization [PMID 25454593]
- CDC5 acts in negative regulation of protein localization to nucleolus (input CDC14) [PMID 14551257]
- CDC5 acts in exit from mitosis [PMID 21937712]
- CDC5 acts in negative regulation of protein localization to nucleolus (happens during mitotic anaphase A; input CDC14) [PMID 14551257]
- CDC5 has phosphoprotein binding; input MCD1 [PMID 27325700]
- CDC5 has protein kinase activity [PMID 12637549, PMID 16319894, PMID 17122856, PMID 8321244]
- CDC5 has protein serine/threonine kinase activity; input HOF1 [PMID 21498574]
Other statements:
- CDC5 (located in cellular bud neck) [PMID 10594031]
- CDC5 (located in nucleus) [PMID 9819423]
- CDC5 (located in spindle pole) [PMID 10594031]